Schematic diagram for T cell activation and mechanism of IP3 activation
Ca2+ signaling in T lymphocytes: the interplay of the endoplasmic reticulum, mitochondria, membrane potential, and CRAC channels on transcription factor activation. Pei-Chi Yang, et al. Heliyon. 2020 Mar;6(3):e03526. PMC7063158, F1

Schematic diagram for T cell activation and mechanism of IP3 activation. (A) Schematic diagram of the mechanism of Ca2+ dynamics in T-cells. (B) IP3 activation pathway. (C) The model of IP3R/channel subunit []. Each subunit represents an IP3 binding site, activating and inactivating Ca2+ binding site. Each state is labeled Xikj, where i (IP3 binding site), j (activating Ca2+ binding site) and k (inactivating Ca2+ binding site) are equal to 0 (unoccupied binding site) or 1 (occupied binding site) [].

Text mining of the figure suggests these Homo sapiens genes: CD28, CAV1, PC, NACA
